Biosynthetic pathway of sialic acids and feasible implementations of artificial precursors
Artificial and Natural Sialic Acid Precursors Influence the Angiogenic Capacity of Human Umbilical Vein Endothelial Cells. Nils B. Bayer, et al. Molecules. 2013 Mar;18(3):2571-2586. PMC6269824, F1

Biosynthetic pathway of sialic acids and feasible implementations of artificial precursors. R, acyl chains; GNE/MNK, uridinediphospho-N-acetyl-glucosamine-2-epimerase/N-acetylmannosamine kinase; NANS, N-acetylneuraminic acid synthase; NANP, N-acylneuraminate-9-phosphatase.

Possible Homo sapiens genes, matched automatically to the figure's text: NANP, NANS, GNE
